Complex: APLNR-BDKRB1 complex
Species: Homo sapiens
Database: CORUM
Description: Apelin receptor (APJ)/bradykinin 1 receptor (B1R) heterodimers were found to enhance the activity of PKC signaling pathway and increase intracellular Ca2+ concentration in HEK293 cells, which might be the mechanism of APJ/B1R heterodimers promoting the phosphorylation of eNOS and leads to increased G(alpha)q, PKC signal pathway activities and a significant increase in cell proliferation (PMID: 24686079).
Synonyms: APJ-B1R complex
Functions: G protein-coupled receptor signaling pathway; cell population proliferation; calcium ion homeostasis; apelin receptor signaling pathway; protein kinase C signaling
Cell line: HEK293 cells
Purification: bioluminescence resonance energy transfer; fluorescent resonance energy transfer
Reference: PMID 24686079

Subunits (2):
- APLNR (apelin receptor): Apelin receptor
- BDKRB1 (bradykinin receptor B1): B1 bradykinin receptor
